MNXR181015: anthocyanidin reductase

Reaction: IdB 1027 (MNXM1372543) + 3 H(+) (MNXM1) + 2 NADPH (MNXM738702) = 2 NADP(+) (MNXM5) + (2R,3S)-catechin (MNXM734430)
Mass and charge balanced.
Compounds:
- IdB 1027 (MNXM1372543; seedM:cpd03502), C15H9O6, charge -1, SMILES O=C1C=C([O-])C2=CC(=O)C(C3=CC=C(O)C(O)=C3)OC2=C1
- H(+) (MNXM1; mnx:PROTON), H, charge 1, SMILES [H+]
- NADPH (MNXM738702; chebi:57783), C21H26N7O17P3, charge -4, SMILES NC(=O)C1=CN([C@@H]2O[C@H](COP(=O)([O-])OP(=O)([O-])OC[C@H]3O[C@@H](N4C=NC5=C4N=CN=C5N)[C@H](OP(=O)([O-])[O-])[C@@H]3O)[C@@H](O)[C@H]2O)C=CC1
- NADP(+) (MNXM5; chebi:58349), C21H25N7O17P3, charge -3, SMILES NC(=O)C1=CC=C[N+]([C@@H]2O[C@H](COP(=O)([O-])OP(=O)([O-])OC[C@H]3O[C@@H](N4C=NC5=C4N=CN=C5N)[C@H](OP(=O)([O-])[O-])[C@@H]3O)[C@@H](O)[C@H]2O)=C1
- (2R,3S)-catechin (MNXM734430; chebi:15600), C15H14O6, charge 0, SMILES OC1=CC2=C(C[C@H](O)[C@@H](C3=CC(O)=C(O)C=C3)O2)C(O)=C1
EC numbers: 1.3.1.77 (anthocyanidin reductase [(2R,3R)-flavan-3-ol-forming])

The same reaction in each source database:
- ModelSEED rxn35646 (anthocyanidin reductase; 1.3.1.77-RXN.c.metaexp.CPD-1961_CPD-591_NADP_NADPH; AtANR; MtANR; flavan-3-ol:NAD(P)+ oxidoreductase): 2 NADP + Cianidanol = 2 NADPH + 2 H+ + IdB 1027
